fmlp induced chemokine gene expression in hmc-1 cells
Signed pathway graph from BioCarta. Organism: Homo sapiens.

- PD98059 inhibits (-) MAPK1; MAPK3
- PIP2 activates or gives rise to (+) IP3; DAG
- IP3 activates or gives rise to (+) Ca2+
- Ca2+ activates or gives rise to (+) PKC
- CaM/Ca ++ is a complex of CaM, Ca2+
- CaM/Ca ++ activates or gives rise to (+) Calcineurin
- Calcineurin activates or gives rise to (+) NFATc
- NFATc activates or gives rise to (+) NFATc
- CaMKK/CaM/Ca ++ activates or gives rise to (+) CaMKI/CaM/Ca ++
- CaMKI/CaM/Ca ++ is a complex of CaMKI, CaM/Ca ++
- CaMKI/CaM/Ca ++ activates or gives rise to (+) HRAS; RAC1
- GF109203X suppresses (-) degradation (process)
- NF-kappa-B promotes (+) degradation (process)
- NF-kappa-B/I-kappa-B-alpha promotes (+) degradation (process)
- SB2003580 inhibits (-) MAPK14
- fMLP/FPR1/G-beta/G-gamma/G16-alpha is a complex of FPR1/G-beta/G-gamma/G16-alpha, fMLP
- fMLP/FPR1/G-beta/G-gamma/G16-alpha activates or gives rise to (+) PIK3C2G; PLCB1; MAP2K6; MAP2K3; HRAS
- MAP2K3 activates or gives rise to (+) MAPK14
- MAP2K6 activates or gives rise to (+) MAPK14
- PLCB1 activates or gives rise to (+) DAG
- DAG activates or gives rise to (+) PKC
- PKC promotes (+) degradation (process)
- PIK3C2G activates or gives rise to (+) RAC1; HRAS
- HRAS activates or gives rise to (+) RAF1; HRAS
- RAF1 activates or gives rise to (+) MAP2K1; MAP2K2
- MAP2K2 activates or gives rise to (+) MAPK3; MAPK1
- MAP2K1 activates or gives rise to (+) MAPK1; MAPK3
- MAPK3 activates or gives rise to (+) NCF1; ELK1
- MAPK1 activates or gives rise to (+) ELK1; NCF1
- RAC1 activates or gives rise to (+) RAC1; PAK1; NCF2; NCF1
- NCF1 activates or gives rise to (+) thox
- NCF2 activates or gives rise to (+) thox

Genes (21): CALM3, CAMK1, ELK1, FPR1, HRAS, MAP2K1, MAP2K2, MAP2K3, MAP2K6, MAPK1, MAPK14, MAPK3, NCF1, NCF2, NFATC1, PAK1, PIK3C2G, PLCB1, PRRT2, RAC1, RAF1